1-(9Z,12Z-octadecadienoyl)-2-(7Z,10Z-hexadecadienoyl)-3-O-beta-D-galactosyl-sn-glycerol (cpd24374) in ModelSEED biochemistry

formula C43H74O10, charge 0, mass 750.0; SMILES CCCCC/C=C\C/C=C\CCCCCCCC(=O)OC[C@H](CO[C@@H]1O[C@H](CO)[C@H](O)[C@H](O)[C@H]1O)OC(=O)CCCCC/C=C\C/C=C\CCCCC; InChIKey DJVQAKQVQXIHEL-UILGYWMGSA-N

Synonyms: 1-18:2-2-16:2-monogalactosyldiacylglycerol; 18:2-16:2-MGDG

MetaCyc CPD-2189

Formed in:
- 1-(9Z-octadecenoyl)-2-(7Z,10Z-hexadecadienoyl)-3-O-beta-D-galactosyl-sn-glycerol <=> 2 H+ + 1-(9Z,12Z-octadecadienoyl)-2-(7Z,10Z-hexadecadienoyl)-3-O-beta-D-galactosyl-sn-glycerol (rxn24769, EC 1.14.99.-)
- 1-(9Z,12Z-octadecadienoyl)-2-(7Z-hexadecenoyl)-3-O-beta-D-galactosyl-sn-glycerol <=> 2 H+ + 1-(9Z,12Z-octadecadienoyl)-2-(7Z,10Z-hexadecadienoyl)-3-O-beta-D-galactosyl-sn-glycerol (rxn24783, EC 1.14.99.-)
- UDP + 1-18:1-2-16:0-digalactosyldiacylglycerol => UDP-galactose + 5 H+ + 1-(9Z,12Z-octadecadienoyl)-2-(7Z,10Z-hexadecadienoyl)-3-O-beta-D-galactosyl-sn-glycerol (rxn38921, EC 2.4.1.241)
- O2 + 2 H+ + 1-(9Z-octadecenoyl)-2-(7Z,10Z-hexadecadienoyl)-3-O-beta-D-galactosyl-sn-glycerol + 2 Reduced-ferredoxins <=> 2 H2O + 1-(9Z,12Z-octadecadienoyl)-2-(7Z,10Z-hexadecadienoyl)-3-O-beta-D-galactosyl-sn-glycerol + 2 Oxidized-ferredoxins (rxn45657)
- O2 + 2 H+ + 1-(9Z,12Z-octadecadienoyl)-2-(7Z-hexadecenoyl)-3-O-beta-D-galactosyl-sn-glycerol + 2 Reduced-ferredoxins <=> 2 H2O + 1-(9Z,12Z-octadecadienoyl)-2-(7Z,10Z-hexadecadienoyl)-3-O-beta-D-galactosyl-sn-glycerol + 2 Oxidized-ferredoxins (rxn46095)
Consumed in:
- UDP-galactose + 1-(9Z,12Z-octadecadienoyl)-2-(7Z,10Z-hexadecadienoyl)-3-O-beta-D-galactosyl-sn-glycerol <=> UDP + H+ + 1-(9Z,12Z-octadecadienoyl)-2-(7Z,10Z-hexadecadienoyl)-3-O-[alpha-D-galactosyl-(1->6)-O-beta-D-galactosyl]-sn-glycerol (rxn22689, EC 2.4.1.241)
- 1-(9Z,12Z-octadecadienoyl)-2-(7Z,10Z-hexadecadienoyl)-3-O-beta-D-galactosyl-sn-glycerol <=> 2 H+ + 1-(9Z,12Z,15Z-octadecatrienoyl)-2-(7Z,10Z-hexadecadienoyl)-3-O-beta-D-galactosyl-sn-glycerol (rxn24771, EC 1.14.99.-)
- 1-(9Z,12Z-octadecadienoyl)-2-(7Z,10Z-hexadecadienoyl)-3-O-beta-D-galactosyl-sn-glycerol <=> 2 H+ + 1-(9Z,12Z-octadecadienoyl)-2-(7Z,10Z,13Z-hexadecatrienoyl)-3-O-beta-D-galactosyl-sn-glycerol (rxn24785, EC 1.14.99.-)
- UDP-galactose + 3 H+ + 1-(9Z,12Z-octadecadienoyl)-2-(7Z,10Z-hexadecadienoyl)-3-O-beta-D-galactosyl-sn-glycerol <=> UDP + 1-18:2-2-16:0-digalactosyldiacylglycerol (rxn38922, EC 2.4.1.241)
- UDP-galactose + H+ + 1-(9Z,12Z-octadecadienoyl)-2-(7Z,10Z-hexadecadienoyl)-3-O-beta-D-galactosyl-sn-glycerol <=> UDP + 1-18:3-2-16:0-digalactosyldiacylglycerol (rxn38923, EC 2.4.1.241)
- UDP-galactose + 3 H+ + 1-(9Z,12Z-octadecadienoyl)-2-(7Z,10Z-hexadecadienoyl)-3-O-beta-D-galactosyl-sn-glycerol <=> UDP + 1-16:0-2-18:2-digalactosyldiacylglycerol (rxn38924, EC 2.4.1.241)
- UDP-galactose + H+ + 1-(9Z,12Z-octadecadienoyl)-2-(7Z,10Z-hexadecadienoyl)-3-O-beta-D-galactosyl-sn-glycerol <=> UDP + 1-16:0-2-18:3-digalactosyldiacylglycerol (rxn38925, EC 2.4.1.241)
- O2 + 2 H+ + 1-(9Z,12Z-octadecadienoyl)-2-(7Z,10Z-hexadecadienoyl)-3-O-beta-D-galactosyl-sn-glycerol + 2 Reduced-ferredoxins <=> 2 H2O + 1-(9Z,12Z-octadecadienoyl)-2-(7Z,10Z,13Z-hexadecatrienoyl)-3-O-beta-D-galactosyl-sn-glycerol + 2 Oxidized-ferredoxins (rxn43475)
- O2 + 2 H+ + 1-(9Z,12Z-octadecadienoyl)-2-(7Z,10Z-hexadecadienoyl)-3-O-beta-D-galactosyl-sn-glycerol + 2 Reduced-ferredoxins <=> 2 H2O + 1-(9Z,12Z,15Z-octadecatrienoyl)-2-(7Z,10Z-hexadecadienoyl)-3-O-beta-D-galactosyl-sn-glycerol + 2 Oxidized-ferredoxins (rxn47566)